Organism: Homo sapiens
Source: CellChatDB, pathway

Members (10):
- FLT1, FLT4, KDR, NRP1, NRP2, PGF, VEGFA, VEGFB, VEGFC, VEGFD

Category: VEGF